Relations of Homo sapiens H1-4 in Comparative Toxicogenomics Database, through Pathway Commons
Pathway Commons computed the links between genes from records about chemicals. Many just mean that two genes share a chemical or a treatment in the cited papers.

H1-4 has its expression controlled by ESR2 [PMID 20884965]; NOG [PMID 27188386].
H1-4 is affected by (-)-epigallocatechin 3-gallate [PMID 31195006]; 2,2',4,4'-Tetrabromodiphenyl ether [PMID 31675489]; 2,3,7,8-tetrachlorodibenzodioxine [PMID 29704546]; Bisphenol B [PMID 34186270]; CH-223191 [PMID 29704546]; Dasatinib [PMID 20579391]; FR900359 [PMID 37730182]; Licochalcone B [PMID 33647349]; N(alpha)-methyl-L-tryptophan [PMID 31054353]; N-Nitrosopyrrolidine [PMID 32234424]; S-(1,2-dichlorovinyl)-L-cysteine [PMID 35811015]; aflatoxin B1 [PMID 27153756]; azaspiracid [PMID 28939011]; benzo[a]pyrene [PMID 20106945, 21632981, 22316170]; bilirubin IXalpha [PMID 20196124]; bis(2-ethylhexyl) phthalate [PMID 28412506]; bisphenol A [PMID 29275510, 31675489]; bisphenol F [PMID 34186270]; caffeine [PMID 31195006, 35688186]; cisplatin [PMID 27392435]; cobalt dichloride [PMID 19320972]; copper(II) sulfate [PMID 19549813, 20599845]; cyclosporin A [PMID 25562108]; decabromodiphenyl ether [PMID 31675489]; dinophysistoxin 1 [PMID 28939011].
H1-4 is affected by dorsomorphin [PMID 27188386]; doxorubicin [PMID 29803840]; entinostat [PMID 27188386]; genistein [PMID 20884965]; hydroquinone [PMID 23416264]; lucanthone [PMID 21148553]; menadione [PMID 20044591]; methylisothiazolinone [PMID 31629900]; methylmercury chloride [PMID 26272509, 28001369]; okadaic acid [PMID 28939011]; paraquat [PMID 35182771]; perfluorooctanoic acid [PMID 36326898]; picene [PMID 32251684]; picoxystrobin [PMID 33512557]; propanal [PMID 26079696]; ribonucleotide; rotenone [PMID 33512557]; silicon dioxide [PMID 23806026, 25895662]; sodium arsenite [PMID 24516582]; sunitinib [PMID 31533062]; thimerosal [PMID 27188386]; trichostatin A [PMID 24935251, 26272509, 27188386]; valproic acid [PMID 23179753, 27188386]; versicolorin A [PMID 32106047].